Far3p/Far7p/Far8p/Far9p/Far10p/Far11p complex
Organism: Saccharomyces cerevisiae S288C
Source: CYC2008 curated catalogue

Subunits:
1. FAR10
2. FAR11
3. FAR3
4. FAR7
5. FAR8
6. VPS64

Method: Two-hybrid
References: PMID 12588993